Target: DDX11
Organism: Homo sapiens
Identifier: Q96FC9
Protein name: ATP-dependent DNA helicase DDX11

Regulation collected from pathway and interaction resources:
- E2F1 (Transcription factor E2F1) activates DDX11 [ACSN, SPIKE; PMID 12909625, 18319725]
- E2F4 (Transcription factor E2F4) activates DDX11 [ACSN, SPIKE; PMID 12909625, 18319725]
- E2F6 (Transcription factor E2F6) activates DDX11 [ACSN, SPIKE; PMID 12909625, 18319725]
- Signalling regulators without a cited paper, each activates DDX11: MAU2+NIPBL [KEGG-MEDICUS]
- E2F4 (Transcription factor E2F4) induces transcription of DDX11 [DoRothEA-A, ENCODE-proximal, HTRI, HTRIdb, PAZAR, DoRothEA confidence A; PMID 11799066, 17531812]
- E2F6 (Transcription factor E2F6) induces transcription of DDX11 [HTRI, HTRIdb, DoRothEA confidence D; PMID 12909625]
- MYC (Myc proto-oncogene protein) induces transcription of DDX11 [DoRothEA-A, HTRI, HTRIdb, RegNetwork, TRED, DoRothEA confidence A; PMID 12747840]
- Binding partners, no direction known: KAT7 [HPRD, SPIKE; PMID 16169070]; PFN2 [HPRD, SPIKE; PMID 16169070]

Intercellular roles and location: intracellular